Compound: L-Homocystine
KEGG compound C01817
Also called: Homocystine

[Properties]
- Formula: C8H16N2O4S2
- Exact mass: 268.0551
- Mol weight: 268.36

[Reactions]
- L-Homocystine + 2 Glutathione <=> 2 L-Homocysteine + Glutathione disulfide (R01292, EC 1.8.4.1)

[Pathways]
- Cysteine and methionine metabolism (map00270)

[Comment]
- Homocystine (generic)

[Cross-references]
- CAS: 626-72-2
- PubChem: 4941
- NIKKAJI: J5.770C
